Organism: Rattus norvegicus
Source: PhosphoSitePlus regulatory sites

Modified sites with a known effect (1):
- S305 phosphorylation: EQLVRQGsFRGFPAL | domain NumbF | function: molecular association, regulation | protein binding: 14-3-3 eta (induced) | PMID 16105844

Protein: Numbl (NUMB-like, endocytic adaptor protein)
Protein type: Cell development/differentiation
UniProt: A1L1I3
